Reaction: 1,2-Diacyl-3-O-galactosyl-sn-glycerol(16:1(9Z)/16:2(9Z,12Z)) (MNXM1093367) + 2 an oxidized ferredoxin [iron-sulfur] cluster (MNXM178) + 2 H2O (WATER) = 1,2-Diacyl-3-beta-D-galactosyl-sn-glycerol (n-C16 1) (MNXM146469) + 2 a reduced ferredoxin [iron-sulfur] cluster (MNXM169) + O2 (MNXM735438)
Not balanced or not checked.
Compounds:
- 1,2-Diacyl-3-O-galactosyl-sn-glycerol(16:1(9Z)/16:2(9Z,12Z)) (MNXM1093367; biggM:mgdg1619Z162n4)
- an oxidized ferredoxin [iron-sulfur] cluster (MNXM178; metacycM:Oxidized-ferredoxins), Fe2S2*8, charge 2, SMILES [*][*][Fe+3]1([*][*])[S-2][Fe+3]([*][*])([*][*])[S-2]1
- H2O (WATER; mnx:WATER), H2O, charge 0, SMILES [H]O[H]
- 1,2-Diacyl-3-beta-D-galactosyl-sn-glycerol (n-C16 1) (MNXM146469; biggM:mgdg161)
- a reduced ferredoxin [iron-sulfur] cluster (MNXM169; metacycM:Reduced-ferredoxins), Fe2S2*8, charge 1, SMILES [*][*][Fe+2]1([*][*])[S-2][Fe+3]([*][*])([*][*])[S-2]1
- O2 (MNXM735438; chebi:15379), O2, charge 0, SMILES O=O

The same reaction in each source database:
- BiGG: 2 Oxidized ferredoxin + 2 H2O H2O + 1,2-Diacyl-3-O-galactosyl-sn-glycerol(16:1(9Z)/16:2(9Z,12Z)) = 2 Reduced ferredoxin + 2 H+ + O2 O2 + 1,2-Diacyl-3-beta-D-galactosyl-sn-glycerol (n-C16 1)

Names: Delta-12 desaturase (16:1(9Z)/16:2(9Z,12Z))(MGDG sn-2)

Source identifiers: BiGG MGDGD12DS_HDE_HDDE_sn2_h
MetaNetX MNXR159611
